Fatty acid beta-oxidation in Shewanella halifaxensis (strain HAW-EB4)

Class: Lipid metabolism

Member: Fatty acid oxidation complex subunit alpha, gene fadB (Shal_0016), UniProt B0TLB9, EC 4.2.1.17, 5.1.2.3, 5.3.3.8, 1.1.1.35
  a (3S)-3-hydroxyacyl-CoA + NAD(+) = a 3-oxoacyl-CoA + NADH + H(+) [RHEA:22432]
  a (3S)-3-hydroxyacyl-CoA = a (2E)-enoyl-CoA + H2O [RHEA:16105]
  a 4-saturated-(3S)-3-hydroxyacyl-CoA = a (3E)-enoyl-CoA + H2O [RHEA:20724]
  (3S)-3-hydroxybutanoyl-CoA = (3R)-3-hydroxybutanoyl-CoA [RHEA:21760]
  a (3Z)-enoyl-CoA = a 4-saturated (2E)-enoyl-CoA [RHEA:45900]
  a (3E)-enoyl-CoA = a 4-saturated (2E)-enoyl-CoA [RHEA:45228]
  Function: Involved in the aerobic and anaerobic degradation of long-chain fatty acids via beta-oxidation cycle. Catalyzes the formation of 3-oxoacyl-CoA from enoyl-CoA via L-3-hydroxyacyl-CoA. It can also use D-3-hydroxyacyl-CoA and cis-3-enoyl-CoA as substrate.
  Evidence for the pathway: by sequence model
Member: 3-ketoacyl-CoA thiolase, gene fadI (Shal_2671), UniProt B0TL22, EC 2.3.1.16
  an acyl-CoA + acetyl-CoA = a 3-oxoacyl-CoA + CoA [RHEA:21564]
  Location: Cytoplasm
  Function: Catalyzes the final step of fatty acid oxidation in which acetyl-CoA is released and the CoA ester of a fatty acid two carbons shorter is formed.
  Evidence for the pathway: by sequence model
Member: Fatty acid oxidation complex subunit alpha, gene fadJ (Shal_2670), UniProt B0TL21, EC 4.2.1.17, 5.1.2.3, 1.1.1.35
  a (3S)-3-hydroxyacyl-CoA = a (2E)-enoyl-CoA + H2O [RHEA:16105]
  a 4-saturated-(3S)-3-hydroxyacyl-CoA = a (3E)-enoyl-CoA + H2O [RHEA:20724]
  a (3S)-3-hydroxyacyl-CoA + NAD(+) = a 3-oxoacyl-CoA + NADH + H(+) [RHEA:22432]
  (3S)-3-hydroxybutanoyl-CoA = (3R)-3-hydroxybutanoyl-CoA [RHEA:21760]
  Location: Cytoplasm
  Evidence for the pathway: by sequence model
